OptFlux repository model iCY1106: Amino acid metabolism:Glutamate and glutamine metabolism
Organism: an organism that the file does not name
1 reaction and 2 genes.

1. Glutamate dehydrogenase (nad+), EC 1.4.1.2
   H2O + nad+ + l-glutamate <-> H+ + NADH + 2-oxoglutarate + ammonia  (cytoplasm)
   Genes: (MA-090-522) or (MA-162-262)

Genes: MA-090-522, MA-162-262